EOMES
Type: protein
Organism: Homo sapiens
Identifier: O95936
Protein name: Eomesodermin homolog

Curated causal relations that act on it:
1. POU5F1 (POU domain, class 5, transcription factor 1) represses the expression of EOMES by transcriptional regulation (indirect).
  Evidence (PMID 17068183; Homo sapiens, embryonic stem cell): To enhance our understanding of the molecular basis of this differentiation event in humans, we used a functional genomics approach involving RNA interference-mediated suppression of OCT4 function in a human ESC line and analysis of the resulting transcriptional profiles to identify OCT4-dependent genes in human cells. We detected altered expression of >1,000 genes, including targets regulated directly by OCT4 either positively (NANOG, SOX2, REX1, LEFTB, LEFTA/EBAF DPPA4, THY1, and TDGF1) or negatively (CDX2, EOMES, BMP4, TBX18, Brachyury [T], DKK1, HLX1, GATA6, ID2, and DLX5), as well as targets for the OCT4-associated stem cell regulators SOX2 and NANOG.